References for The Iron Transporting Hinokitiol (Hinokitiol) Family (TC 2.B.71)

Ekaputri, S., E.K. Choi, M. Sabelli, L. Aring, K.J. Green, J. Chang, K. Bao, H.S. Choi, S. Iwase, J. Kim, E. Corradini, A. Pietrangelo, M.D. Burke, and Y.A. Seo. (2022). A small molecule redistributes iron in ferroportin-deficient mice and patient-derived primary macrophages. Proc. Natl. Acad. Sci. USA 119: e2121400119.